benphothiamine
Bos taurus, Comparative Toxicogenomics Database, MeSH C013835

Interactions in context:
- [benphothiamine co-treated with Glucose] results in increased activity of TKT protein (PMID 12592403)

Effects on cell and tissue processes:
- benphothiamine inhibits the reaction [Glucose results in increased protein kinase C activity], in Aorta, Endothelial Cells, Cells, Cultured (PMID 12592403)
- [benphothiamine co-treated with Glucose] results in increased transketolase activity, in Aorta, Epithelial Cells, Cells, Cultured (PMID 12592403)
